EC 1.17.1.9: formate dehydrogenase (BRENDA) (part 3 of 8)
Reaction: formate + NAD+ = CO2 + NADH + H+

Sadykhov, E.G.; Serov, A.E.; Voinova, N.S.; Uglanova, S.V.; Petrov, A.S.; Alekseeva, A.A.; Kleimenov, S.Y.; Popov, V.O.; Tishkov, V.I. A comparative study of the thermal stability of formate dehydrogenases from microorganisms and plants (2006), Appl. Biochem. Microbiol., 42, 236-240.
Organisms: Arabidopsis thaliana, Glycine max, Moraxella sp., Pseudomonas sp., [Candida] boidinii
Protein: comparison of thermal stability with enzymes from Pseudomonas sp. strain 101, Moraxella sp. C1, Candida boidinii, and Glycine max, all recombinant proteins, expressed in Escherichia coli [Arabidopsis thaliana]; comparison of thermal stability with enzymes from Pseudomonas sp. strain 101, Moraxella sp. C1, Candida boidinii, and Arabidopsis thaliana, all recombinant proteins, expressed in Escherichia coli [Glycine max]; strain C1, comparison with enzymes from Pseudomonas sp. strain 101, Candida boidinii, Arabidopsis thaliana, and Glycine max, all recombinant proteins, expressed in Escherichia coli [Moraxella sp.]; comparison with enzymes from Moraxella sp. C1, Candida boidinii, Arabidopsis thaliana, and Glycine max, all recombinant proteins, expressed in Escherichia coli [Pseudomonas sp.]; comparison of thermal stability with enzymes from Pseudomonas sp. strain 101, Moraxella sp. C1, Arabidopsis thaliana, and Glycine max, all recombinant proteins, expressed in Escherichia coli [[Candida] boidinii]
Thermal stability: 57.9 °C (melting temperature, medium stability of enzyme in comparison with enzymes from Moraxella sp. C1, Pseudomonas sp. 101, Candida boidinii, and Arabidosis thaliana. Irreversible inactivation according to first-order reaction kinetics) [Glycine max]; 63.4 °C (melting temperature, medium stability of enzyme in comparison with enzymes from Pseudomonas sp., Candida boidinii, Arabidopsis thaliana, and Glycine max. Irreversible inactivation according to first-order reaction kinetics) [Moraxella sp.]; 64.5 °C (melting temperature, medium stability of enzyme in comparison with enzymes from Moraxella sp. C1, Pseudomonas sp. 101, Arabidopsis thaliana, and Glycine max. Irreversible inactivation according to first-order reaction kinetics) [[Candida] boidinii]; 64.9 °C (melting temperature, medium stability of enzyme in comparison with enzymes from Moraxella sp. C1, Pseudomonas sp. 101, Candida boidinii, and Glycine max. Irreversible inactivation according to first-order reaction kinetics) [Arabidopsis thaliana]; 67.6 °C (melting temperature, highest thermal stability of enzyme in comparison with enzymes from Moraxella sp. C1, Candida boidinii, Arabidopsis thaliana, and Glycine max. Irreversible inactivation according to first-order reaction kinetics) [Pseudomonas sp.]

Yamamoto, H.; Mitsuhashi, K.; Kimoto, N.; Kobayashi, Y.; Esaki, N. Robust NADH-regenerator: Improved alpha-haloketone-resistant formate dehydrogenase (2005), Appl. Microbiol. Biotechnol., 67, 33-39.
Organisms: Mycolicibacterium vaccae
Substrates and products: formate + NAD+ -> CO2 + NADH + H+
Cofactors: NAD+; NADH
Activators (+): ethyl acetate (wild-type, 21% increase of activity)
Inhibitors (-): ethyl-4-chloroacetoacetate (wild-type, 7.43% residual activity at 20 mM)
Specific activity: 0.285 µmol/min/mg (mutant C6S/C256S, pH 6.5, 30°C); 0.504 µmol/min/mg (mutant C6S/C256V, pH 6.5, 30°C); 0.635 µmol/min/mg (mutant C6S/C256A, pH 6.5, 30°C); 1.15 µmol/min/mg (mutant C6A/C146A/C256V, pH 6.5, 30°C); 1.49 µmol/min/mg (mutant C6A/C146V/C256V, pH 6.5, 30°C); 1.62 µmol/min/mg (mutant C6V/C256S, pH 6.5, 30°C); 1.83 µmol/min/mg (mutant C6A/C256V, pH 6.5, 30°C); 1.98 µmol/min/mg (mutant C6A/C256S, pH 6.5, 30°C); 2.29 µmol/min/mg (mutant C146S/C256V, pH 6.5, 30°C); 2.58 µmol/min/mg (mutant C256V, pH 6.5, 30°C); 2.65 µmol/min/mg (mutant C6A/C146S/C256V, pH 6.5, 30°C); 3.24 µmol/min/mg (wild-type, pH 6.5, 30°C)
Variants: C146S/C256V (85% increase of activity in presence of ethyl acetate, 104% residual activity in presence of 20 mM ethyl-4-chloroacetoacetate); C256V (11% increase of activity in presence of ethyl acetate, 100% residual activity in presence of 20 mM ethyl-4-chloroacetoacetate); C6A/C146A/C256V (119% increase of activity in presence of ethyl acetate, 106% residual activity in presence of 20 mM ethyl-4-chloroacetoacetate); C6A/C146S/C256V (37% increase of activity in presence of ethyl acetate, 108% residual activity in presence of 20 mM ethyl-4-chloroacetoacetate); C6A/C146V/C256V (15% decrease of activity in presence of ethyl acetate, 100% residual activity in presence of 20 mM ethyl-4-chloroacetoacetate); C6A/C256S (9% increase of activity in presence of ethyl acetate, 97% residual activity in presence of 20 mM ethyl-4-chloroacetoacetate); C6A/C256V (11% increase of activity in presence of ethyl acetate, 94.5% residual activity in presence of 20 mM ethyl-4-chloroacetoacetate); C6S/C256A (25% increase of activity in presence of ethyl acetate, 120% residual activity in presence of 20 mM ethyl-4-chloroacetoacetate); C6S/C256S (5% increase of activity in presence of ethyl acetate, 125% residual activity in presence of 20 mM ethyl-4-chloroacetoacetate); C6S/C256V (10% increase of activity in presence of ethyl acetate, 94% residual activity in presence of 20 mM ethyl-4-chloroacetoacetate); C6V/C256S (5% increase of activity in presence of ethyl acetate, 92% residual activity in presence of 20 mM ethyl-4-chloroacetoacetate)
Application: biotechnology (use of enzyme for regeneration of NADH. Coexpression of alpha-haloketone resistant enzyme mutants and a carbonyl reductase from Kluyveromyces aestuarii for production of ethyl-(S)-4-chloro-3-hydroxybutanoate with optical purity of product of 99% enantiomeric excess, from ethyl-4-chloroacetoacetate)

Serov, A.E.; Odintzeva, E.R.; Uporov, I.V.; Tishkov, V.I. Use of Ramachandran plot for increasing thermal stability of bacterial formate dehydrogenase (2005), Biochemistry (Moscow), 70, 804-808.
Organisms: Pseudomonas sp.
Protein: P33160
Variants: A191G (non-optimal residue located by Ramachandran-plot, mutation has no significant effect on enzyme stability. No significant change in enzyme kinetic properties); H263G (non-optimal residue located by Ramachandran-plot, mutation causes destabilization of enzyme and a 1.3fold increase in the monomolecular inactivation rate constant. No significant change in enzyme kinetic properties); N136G (non-optimal residue located by Ramachandran-plot, mutation results in higher thermal stability and decreases the inactivation rate by 1.2fold. No significant change in enzyme kinetic properties); N234G (non-optimal residue located by Ramachandran-plot, mutation has no significant effect on enzyme stability. No significant change in enzyme kinetic properties); Y144G (non-optimal residue located by Ramachandran-plot, mutation results in higher thermal stability and decreases the inactivation rate by 1.4fold. 75% increase in Km-value of formate compared to wild-type)
Thermal stability: 62 °C (wild-type, monomolecular inactivation rate constant 25000 per sec)

Bolivar, J.M.; Wilson, L.; Ferrarotti, S.A.; Fernandez-Lafuente, R.; Guisan, J.M.; Mateo, C. Stabilization of a formate dehydrogenase by covalent immobilization on highly activated glyoxyl-agarose supports (2006), Biomacromolecules, 7, 669-673.
Organisms: Pseudomonas sp.
Substrates and products: formate + dextran-NAD+ -> CO2 + dextran-NADH (enzyme immobilized on glyoxyl agarose, 60% of the activity with NAD+); formate + NAD+ -> CO2 + NADH + H+
Cofactors: NAD+
Thermal stability: 50 °C (native enzyme, pH 7.0, 10 h, fully active); 63 °C (native enzyme, pH 7.0, half-life 1 h)
Stability: enzyme immobilized on highly activated glyoxyl agarose, retains full activity after 24 h in 50% acetone or dioxane. At 75% acetone, immobilized enzyme keeps more than 65% of initial activity after 4 days
Application: biotechnology (immobilization of enzyme on highly activated glyoxyl agarose, optimization protocol. Optimized enzyme retains 50% of the offered activity and becomes 50times more stable at high temperature and neutral pH. Optimal temperature increases by 10°C at pH 4.5. Immobilized enzyme accepts dextran-NAD+ as a substrate, use on ultra-filtration reactors to catalyze the recycling of NAD+)

Bommarius, A.S.; Karau, A. Deactivation of formate dehydrogenase (FDH) in solution and at gas-liquid interfaces (2005), Biotechnol. Prog., 21, 1663-1672.
Organisms: [Candida] boidinii
Protein: expression in Escherichia coli
Variants: C23S (in biotechnological applications, enzyme mutant performs much better than wild-type in quiescent solution and reactors with little mechanical stress); C23S/C262A (in biotechnological applications, enzyme mutant performs much better than wild-type in quiescent solution and reactors with little mechanical stress. Less stable than wild-type at high stress levels in the Couette viscometer or the bubble column)
Application: biotechnology (study on stability of recombinant enzyme in homogeneous aequeous solution, at gas-liquid interfaces in a bubble column, and under shear stress. Level of enzyme stability in solution also depends on the enzyme variant employed. Mutants C23S and C23S/C262A perform much better than wild-type in quiescent solution and reactors with little mechanical stress. Mutant C23S/C262A is less stable than wild-type at high stress levels in the Couette viscometer or the bubble column)

Muthuvel, A.; Rajamani, R.; Manikandan, S.; Sheeladevi, R. Detoxification of formate by formate dehydrogenase-loaded erythrocytes and carbicarb in folate-deficient methanol-intoxicated rats (2006), Clin. Chim. Acta, 367, 162-169.
Organisms: [Candida] boidinii
Application: medicine (enzyme-loaded erythrocytes along with equimolar solution of sodium carbonate and hydrogencarbonate facilitate removal of formate in methanol poisoning of folate-deficient rats)

Filippova, E.V.; Polyakov, K.M.; Tikhonova, T.V.; Stekhanova, T.N.; Boiko, K.M.; Popov, V.O. Structure of a new crystal modification of the bacterial NAD-dependent formate dehydrogenase with a resolution of 2.1 A (2005), Crystallogr. Rep., 50, 796-800.
Organisms: Pseudomonas sp.
Protein: P33160
Crystal structure: in complex with NADH. The biologically active dimer is formed by the crystallograohic rotation axis. Comparison with structure of apoenzyme and enzyme-NAD+-azide triple complex

Filippova, E.V.; Polyakov, K.M.; Tikhonova, T.V.; Stekhanova, T.N.; Boiko, K.M.; Sadykhov, I.G.; Tishkov, V.I.; Popov, V.O.; Labru, N. Crystal structures of complexes of NAD+-dependent formate dehydrogenase from methylotrophic bacterium Pseudomonas sp. 101 with formate (2006), Crystallogr. Rep., 51, 627-631.
Organisms: Pseudomonas sp.
Crystal structure: in complex with formate, molecular replacement method. Four protein molecules per asymmetric unit, forming two dimers identical to the dimer of apoenzyme. The sulfur atom of C354 exists in the oxidized state

Watanabe, T.; Hattori, T.; Tengku, S.; Shimada, M. Purification and characterization of NAD-dependent formate dehydrogenase from the white-rot fungus Ceriporiopsis subvermispora and a possible role of the enzyme in oxalate metabolism (2005), Enzyme Microb. Technol., 37, 68-75.
Organisms: Gelatoporia subvermispora
Reaction and mechanism: formate + NAD+ = CO2 + NADH + H+ (ordered BiBi mechanism with NAD+ and NADH being the first substrate and the second product, resp.)
Natural substrates and products: possible role of enzyme in oxalate metabolism
Substrates and products: formate + NAD+ -> CO2 + NADH + H+; no substrate: acetate, pyruvate, malate, oxalate, succinate, methanol, isocitrate, fumarate
Cofactors: NAD+ (specific for NAD+ as electron acceptor)
Inhibitors (-): ADP-beta-D-ribose (competitive with NAD+, mixed-type with formate); azide (uncompetitive with NAD+, competitive with formate); bicarbonate (mixed-type inhibition of NAD+ and formate); Hg2+ (strong inhibition); iodoacetate (strong inhibition); not inhibitory: Mg2+, Mn2+, Co2+, Ni2+, Cd2+, Zn2+, Ca2+, Fe2+, Fe3+, Cu2+; NADH (competitive with NADH, mixed-type with formate); NADP+ (strong inhibition); NADPH (strong inhibition); p-chloromercuribenzoate (strong inhibition)
Ki: 0.0000239 mM for azide (substrate formate, pH 6.5, 30°C); 0.00095 mM for azide (substrate NAD+, pH 6.5, 30°C); 0.0228 mM for ADP-beta-D-ribose (substrate formate, pH 6.5, 30°C); 0.0369 mM for ADP-beta-D-ribose (substrate NAD+, pH 6.5, 30°C); 0.053 mM for bicarbonate (substrate formate, pH 6.5, 30°C); 0.06 mM for NADH (substrate NAD+, pH 6.5, 30°C); 1.2 mM for bicarbonate (substrate formate, pH 6.5, 30°C); 5.6 mM for bicarbonate (substrate NAD+, pH 6.5, 30°C)
KM: 0.028 mM for NAD+ (pH 6.5, 30°C); 2.5 mM for formate (pH 6.5, 30°C)
Specific activity: 383.4 µmol/min/mg (pH 6.5, 30°C)
Subunits: dimer (2 * 42000, SDS-PAGE)
Molecular weight: 42000 Da (2 * 42000, SDS-PAGE); 84000 Da (gel filtration)
pH optimum: 6.5
Temperature optimum: 25-30 °C
Storage: activity is retained in presence of dithiothreitol for 6 months, but lost within weeks in absence of SH compounds

Ansorge-Schumacher, M.B.; Slusarczyk, H.; Schuemers, J.; Hirtz, D. Directed evolution of formate dehydrogenase from Candida boidinii for improved stability during entrapment in polyacrylamide (2006), FEBS J., 273, 3938-3945.
Organisms: [Candida] boidinii
Protein: isolation of mutants with increased residual activity after entrapment in polyacrylamide gels
Variants: E53V (90% residual activity in presence of 8% acrylamide and 0.1% TEMED, 4fold increase compared to wild-type); E53V/K56R (90% residual activity in presence of 8% acrylamide and 0.1% TEMED, 4.1fold increase compared to wild-type); E53V/K56R/C23S (90% residual activity in presence of 15% acrylamide and 0.1% TEMED, 42fold increase compared to wild-type); K35T (70% residual activity in presence of 8% acrylamide and 0.1% TEMED, 2.7fold increase compared to wild-type)

Raaijmakers, H.C.; Romao, M.J. Formate-reduced E. coli formate dehydrogenase H: The reinterpretation of the crystal structure suggests a new reaction mechanism (2006), J. Biol. Inorg. Chem., 11, 849-854.
Organisms: Escherichia coli
Protein: fdhF (P07658) (isoform H)
Reaction and mechanism: formate + NAD+ = CO2 + NADH + H+ (reaction mechanism: step I, formate binds directly to Mo, displacing Se-Cys140. Step II, the alpha-proton from formate may be transferred to the nearby His141 that acts as general base. Alternatively, step II may involve a selenium-carboxylated intermediate. Step III, electrons from MoIV are transferred via the 4Fe-4S center to an external electron acceptor and the catalytic cycle is completed)
Crystal structure: re-evaluation of crystallographic data

Karagueler, N.G.; Sessions, R.B.; Clarke, A.R. Effects of disulphide bridges on the activity and stability of the formate dehydrogenase from Candida methylica (2007), Biotechnol. Lett., 29, 1375-1380.
Organisms: [Candida] methylica
Substrates and products: formate + NAD+ -> CO2 + NADH + H+
Cofactors: NAD+
KM: 5.63 mM for formate (wild type enzyme, at 20°C, in 20 mM triethanolamine at pH 8); 6 mM for formate (oxidized mutant enzyme T169C/T226C, at 20°C, in 20 mM triethanolamine at pH 8); 10.8 mM for formate (reduced mutant enzyme T169C/T226C, at 20°C, in 20 mM triethanolamine at pH 8)
kcat: 0.29 s-1 for formate (oxidized mutant enzyme T169C/T226C, at 20°C, in 20 mM triethanolamine at pH 8); 0.5 s-1 for formate (reduced mutant enzyme T169C/T226C, at 20°C, in 20 mM triethanolamine at pH 8); 1.2 s-1 for formate (wild type enzyme, at 20°C, in 20 mM triethanolamine at pH 8)
Variants: M156C/L159C (no FDH activity); T169C/T226C (mutant is less active and less thermostable than wild type FDH); V88C/V112C (no FDH activity)
Cloning: expressed in Escherichia coli
Names used: FDH

Krahulec, S.; Armao, G.C.; Weber, H.; Klimacek, M.; Nidetzky, B. Characterization of recombinant Aspergillus fumigatus mannitol-1-phosphate 5-dehydrogenase and its application for the stereoselective synthesis of protio and deuterio forms of D-mannitol 1-phosphate (2008), Carbohydr. Res., 343, 1414-1423.
Organisms: [Candida] boidinii
Protein: FDH1 (O13437) (strain ATCC 18810)
Substrates and products: formate + NAD+ -> CO2 + NADH + H+
Cofactors: NAD+
Specific activity: 1 µmol/min/mg (crude extract, in 30 mM Tris-HCl, pH 7.5. at 25°C); 4.4 µmol/min/mg (recombinant enzyme, after 4.5fold purification, in 30 mM Tris-HCl, pH 7.5. at 25°C)
Cloning: expressed in Escherichia coli JM109 cells
Purification: partial purification, Q-Sepharose column chromatography
Names used: FDH

Bai, Y.; Yang, S. Production and separation of formate dehydrogenase from Candida boidinii (2007), Enzyme Microb. Technol., 40, 940-946.
Organisms: [Candida] boidinii
Protein: strain ATCC 32195
Substrates and products: formate + NAD+ -> CO2 + NADH + H+
Cofactors: NAD+
Activators (+): KCl (adding 5 mM NAD+ in 0.2 M KCl improves the FDH elution and increases the specific FDH activity by 1.38fold as compared to elution with 1 M KCl)
Specific activity: 0.5 µmol/min/mg (crude extract, at pH 7.4 and 25°C); 2.63 µmol/min/mg (after 5.5fold purification, at pH 7.4 and 25°C)
Purification: precipitation with polyethyleneimine at 0.04 mg/ml and Sepharose-Procion Blue HERB column chromatography
Names used: FDH

Andreadeli, A.; Platis, D.; Tishkov, V.; Popov, V.; Labrou, N.E. Structure-guided alteration of coenzyme specificity of formate dehydrogenase by saturation mutagenesis to enable efficient utilization of NADP(+) (2008), FEBS J., 275, 3859-3869.
Organisms: [Candida] boidinii
Protein: FDH1 (O13437)
Substrates and products: formate + NAD+ -> CO2 + NADH + H+; formate + NAD+ -> CO2 + NADH + H+ (high activity); formate + NAD+ -> CO2 + NADH + H+ (FDH is highly specific to NAD+ and virtually fails to catalyze the reaction with NADP+); formate + NADP+ -> CO2 + NADPH (FDH is highly specific to NAD+ and virtually fails to catalyze the reaction with NADP+); formate + NADP+ -> CO2 + NADPH + H+ (low activity); formate + NADP+ -> CO2 + NADPH + H+ (the wild type enzyme virtually fails to catalyze the reaction with NADP+)
Cofactors: NAD+ (highly specific to NAD+); NAD+ (most efficient cofactor); NADP+ (low activity compared to NADP+); NADP+ (the wild type enzyme virtually fails to use NADP+ as a cofacor)
KM: 0.015 mM for NAD+ (wild type enzyme, in 0.1 M potassium phosphate buffer (pH 7.5)); 0.015 mM for NAD+ (wild type enzyme, in 0.1 M potassium phosphate buffer (pH 7.5), at 37°C); 0.13 mM for NAD+ (mutant enzyme D195Q/Y196P, in 0.1 M potassium phosphate buffer (pH 7.5)); 0.13 mM for NAD+ (mutant enzyme D195Q/Y196P, in 0.1 M potassium phosphate buffer (pH 7.5), at 37°C); 0.96 mM for NAD+ (mutant enzyme D195Q, in 0.1 M potassium phosphate buffer (pH 7.5)); 0.96 mM for NAD+ (mutant enzyme D195Q, in 0.1 M potassium phosphate buffer (pH 7.5), at 37°C); 1.5 mM for NAD+ (mutant enzyme D195S, in 0.1 M potassium phosphate buffer (pH 7.5)); 1.5 mM for NAD+ (mutant enzyme D195S, in 0.1 M potassium phosphate buffer (pH 7.5), at 37°C); 1.7 mM for NADP+ (mutant enzyme D195Q/Y196H, in 0.1 M potassium phosphate buffer (pH 7.5)); 1.7 mM for NADP+ (mutant enzyme D195Q/Y196H, in 0.1 M potassium phosphate buffer (pH 7.5), at 37°C); 1.8 mM for NAD+ (mutant enzyme D195Q/Y196H, in 0.1 M potassium phosphate buffer (pH 7.5)); 1.8 mM for NAD+ (mutant enzyme D195Q/Y196H, in 0.1 M potassium phosphate buffer (pH 7.5), at 37°C); 3.3 mM for NADP+ (mutant enzyme D195A, in 0.1 M potassium phosphate buffer (pH 7.5)); 3.3 mM for NADP+ (mutant enzyme D195A, in 0.1 M potassium phosphate buffer (pH 7.5), at 37°C); 3.7 mM for NADP+ (mutant enzyme D195Q/Y196P, in 0.1 M potassium phosphate buffer (pH 7.5)); 3.7 mM for NADP+ (mutant enzyme D195Q/Y196P, in 0.1 M potassium phosphate buffer (pH 7.5), at 37°C); 4.5 mM for NADP+ (mutant enzyme D195Q, in 0.1 M potassium phosphate buffer (pH 7.5)); 4.5 mM for NADP+ (mutant enzyme D195Q, in 0.1 M potassium phosphate buffer (pH 7.5), at 37°C); 4.8 mM for NAD+ (mutant enzyme D195A, in 0.1 M potassium phosphate buffer (pH 7.5)); 4.8 mM for NAD+ (mutant enzyme D195A, in 0.1 M potassium phosphate buffer (pH 7.5), at 37°C); 5.01 mM for NAD+ (mutant enzyme D195N, in 0.1 M potassium phosphate buffer (pH 7.5)); 5.01 mM for NAD+ (mutant enzyme D195N, in 0.1 M potassium phosphate buffer (pH 7.5), at 37°C); 5.1 mM for NAD+ (mutant enzyme D195Q/Y196S, in 0.1 M potassium phosphate buffer (pH 7.5)); 5.1 mM for NAD+ (mutant enzyme D195Q/Y196S, in 0.1 M potassium phosphate buffer (pH 7.5), at 37°C); 6.2 mM for NADP+ (mutant enzyme D195Q/Y196S, in 0.1 M potassium phosphate buffer (pH 7.5)); 6.2 mM for NADP+ (mutant enzyme D195S, in 0.1 M potassium phosphate buffer (pH 7.5)); 6.2 mM for NADP+ (mutant enzyme D195Q/Y196S, in 0.1 M potassium phosphate buffer (pH 7.5), at 37°C); 6.2 mM for NADP+ (mutant enzyme D195S, in 0.1 M potassium phosphate buffer (pH 7.5), at 37°C); 13.2 mM for NADP+ (mutant enzyme D195N, in 0.1 M potassium phosphate buffer (pH 7.5)); 13.2 mM for NADP+ (mutant enzyme D195N, in 0.1 M potassium phosphate buffer (pH 7.5), at 37°C); 38 mM for NADP+ (Km above 38 mM, wild type enzyme, in 0.1 M potassium phosphate buffer (pH 7.5)); 38 mM for NADP+ (Km above 38 mM, wild type enzyme, in 0.1 M potassium phosphate buffer (pH 7.5), at 37°C)
kcat: 0.00004 s-1 for NADP+ (wild type enzyme, in 0.1 M potassium phosphate buffer (pH 7.5)); 0.00004 s-1 for NADP+ (wild type enzyme, in 0.1 M potassium phosphate buffer (pH 7.5), at 37°C); 0.052 s-1 for NADP+ (mutant enzyme D195A, in 0.1 M potassium phosphate buffer (pH 7.5)); 0.052 s-1 for NADP+ (mutant enzyme D195A, in 0.1 M potassium phosphate buffer (pH 7.5), at 37°C); 0.21 s-1 for NAD+ (mutant enzyme D195N, in 0.1 M potassium phosphate buffer (pH 7.5)); 0.21 s-1 for NAD+ (mutant enzyme D195N, in 0.1 M potassium phosphate buffer (pH 7.5), at 37°C); 0.26 s-1 for NADP+ (mutant enzyme D195N, in 0.1 M potassium phosphate buffer (pH 7.5)); 0.26 s-1 for NAD+ (mutant enzyme D195Q, in 0.1 M potassium phosphate buffer (pH 7.5)); 0.26 s-1 for NADP+ (mutant enzyme D195Q, in 0.1 M potassium phosphate buffer (pH 7.5)); 0.26 s-1 for NADP+ (mutant enzyme D195N, in 0.1 M potassium phosphate buffer (pH 7.5), at 37°C); 0.26 s-1 for NAD+ (mutant enzyme D195Q, in 0.1 M potassium phosphate buffer (pH 7.5), at 37°C); 0.26 s-1 for NADP+ (mutant enzyme D195Q, in 0.1 M potassium phosphate buffer (pH 7.5), at 37°C); 0.34 s-1 for NADP+ (mutant enzyme D195Q/Y196P, in 0.1 M potassium phosphate buffer (pH 7.5)); 0.34 s-1 for NADP+ (mutant enzyme D195Q/Y196S, in 0.1 M potassium phosphate buffer (pH 7.5)); 0.34 s-1 for NAD+ (mutant enzyme D195S, in 0.1 M potassium phosphate buffer (pH 7.5)); 0.34 s-1 for NADP+ (mutant enzyme D195S, in 0.1 M potassium phosphate buffer (pH 7.5)); 0.34 s-1 for NADP+ (mutant enzyme D195Q/Y196P, in 0.1 M potassium phosphate buffer (pH 7.5), at 37°C); 0.34 s-1 for NADP+ (mutant enzyme D195Q/Y196S, in 0.1 M potassium phosphate buffer (pH 7.5), at 37°C); 0.34 s-1 for NAD+ (mutant enzyme D195S, in 0.1 M potassium phosphate buffer (pH 7.5), at 37°C); 0.34 s-1 for NADP+ (mutant enzyme D195S, in 0.1 M potassium phosphate buffer (pH 7.5), at 37°C); 0.4 s-1 for NAD+ (mutant enzyme D195Q/Y196S, in 0.1 M potassium phosphate buffer (pH 7.5)); 0.4 s-1 for NAD+ (mutant enzyme D195Q/Y196S, in 0.1 M potassium phosphate buffer (pH 7.5), at 37°C); 0.44 s-1 for NADP+ (mutant enzyme D195Q/Y196H, in 0.1 M potassium phosphate buffer (pH 7.5)); 0.44 s-1 for NADP+ (mutant enzyme D195Q/Y196H, in 0.1 M potassium phosphate buffer (pH 7.5), at 37°C); 0.49 s-1 for NAD+ (mutant enzyme D195Q/Y196H, in 0.1 M potassium phosphate buffer (pH 7.5)); 0.49 s-1 for NAD+ (mutant enzyme D195Q/Y196H, in 0.1 M potassium phosphate buffer (pH 7.5), at 37°C); 0.76 s-1 for NAD+ (mutant enzyme D195A, in 0.1 M potassium phosphate buffer (pH 7.5)); 0.76 s-1 for NAD+ (mutant enzyme D195A, in 0.1 M potassium phosphate buffer (pH 7.5), at 37°C); 0.87 s-1 for NAD+ (mutant enzyme D195Q/Y196P, in 0.1 M potassium phosphate buffer (pH 7.5)); 0.87 s-1 for NAD+ (mutant enzyme D195Q/Y196P, in 0.1 M potassium phosphate buffer (pH 7.5), at 37°C); 3.7 s-1 for NAD+ (wild type enzyme, in 0.1 M potassium phosphate buffer (pH 7.5)); 3.7 s-1 for NAD+ (wild type enzyme, in 0.1 M potassium phosphate buffer (pH 7.5), at 37°C)
Variants: D195/Y196P (the mutant shows an improvement in overall catalytic efficiency with NADP+ and a decrease in the efficiency with NAD+ as cofactors compared to the wild type enzyme); D195/Y196S (the mutant shows an improvement in overall catalytic efficiency with NADP+ and a decrease in the efficiency with NAD+ as cofactors compared to the wild type enzyme); D195A (reduced activity); D195A (increased activity with NADP+, decreased activity with NAD+ compared to the wild type enzyme); D195A (mutant shows a noticeable decrease of Km for NADP+ (approximately 10fold) with concomitant increase of kcat (approximately 10000fold) for NADP+ compared to the wild type enzyme, in addition the Km for NAD+ is dramatically increased); D195N (reduced activity); D195N (increased activity with NADP+, decreased activity with NAD+ compared to the wild type enzyme); D195N (mutant shows a noticeable decrease of Km for NADP+ (approximately 10fold) with concomitant increase of kcat (approximately 10000fold) for NADP+ compared to the wild type enzyme, in addition the Km for NAD+ is dramatically increased); D195Q (reduced activity); D195Q (increased activity with NADP+, decreased activity with NAD+ compared to the wild type enzyme); D195Q (mutant shows a noticeable decrease of Km for NADP+ (approximately 10fold) with concomitant increase of kcat (approximately 10000fold) for NADP+ compared to the wild type enzyme, in addition the Km for NAD+ is dramatically increased); D195Q/Y196H (the double mutant shows a more than 20000000fold improvement in overall catalytic efficiency with NADP+ and a more than 900fold decrease in the efficiency with NAD+ as cofactors); D195Q/Y196H (the mutant shows a more than 20000000fold improvement in overall catalytic efficiency with NADP+ and a more than 900fold decrease in the efficiency with NAD+ as cofactors compared to the wild type enzyme); D195Q/Y196H (the double mutant shows a more than 20000000fold improvement in overall catalytic efficiency with NADP+ and a more than 900fold decrease in the efficiency with NAD+ as cofactors, exhibits high catalytic activity with NADP+ as coenzyme (14% of the catalytic activity of the wild type for NAD+)); D195Q/Y196P (the double mutant shows increased activity with NADP+, decreased activity with NAD+ compared to the wild type enzyme); D195Q/Y196P (the double mutant shows an improvement in overall catalytic efficiency with NADP+ and a decrease in the efficiency with NAD+ as cofactors); D195Q/Y196S (the double mutant shows decreased activity with NADP+ and NAD+ compared to the wild type enzyme); D195Q/Y196S (the double mutant shows an improvement in overall catalytic efficiency with NADP+ and a decrease in the efficiency with NAD+ as cofactors); D195S (reduced activity); D195S (increased activity with NADP+, decreased activity with NAD+ compared to the wild type enzyme); D195S (mutant shows a noticeable decrease of Km for NADP+ (approximately 10fold) with concomitant increase of kcat (approximately 10000fold) for NADP+ compared to the wild type enzyme, in addition the Km for NAD+ is dramatically increased)
pH optimum: 7.5 (mutant enzyme D195Q/Y196H)
pH range: 5.5-8.5 (mutant enzyme D195Q/Y196H)
Cloning: expressed in Escherichia coli; expressed in Escherichia coli BL21(DE3) cells
Purification: Cibacron Blue 3GA-Sepharose affinity column chromatography
Names used: FDH; NAD+-dependent formate dehydrogenase

Watanabe, T.; Fujiwara, T.; Umezawa, T.; Shimada, M.; Hattori, T. Cloning of a cDNA encoding a NAD-dependent formate dehydrogenase involved in oxalic acid metabolism from the white-rot fungus Ceriporiopsis subvermispora and its gene expression analysis (2008), FEMS Microbiol. Lett., 279, 64-70.
Organisms: Gelatoporia subvermispora, Gelatoporia subvermispora CS105
Protein: CsFDH1 (A9ZNT8), CsFDH2 (A9ZNT9) [Gelatoporia subvermispora, Gelatoporia subvermispora CS105]
Substrates and products: formate + NAD+ -> CO2 + NADH + H+ (100% specificity) [Gelatoporia subvermispora, Gelatoporia subvermispora CS105]; no activity with malate, lactate, glycolate, pyruvate, and glyoxylate [Gelatoporia subvermispora, Gelatoporia subvermispora CS105]
Cofactors: NAD+ [Gelatoporia subvermispora]
Metals and ions: no divalent metal cation is needed as a cofactor for enzyme activity [Gelatoporia subvermispora]
Inhibitors (-): ADP (86% inhibition at 50 mM; 90% inhibition at 50 mM) [Gelatoporia subvermispora]; ATP (45% inhibition at 50 mM; 56% inhibition at 50 mM) [Gelatoporia subvermispora]; Cu2+ (82 inhibition at 1 mM; complete inhibition at 1 mM) [Gelatoporia subvermispora]; Hg2+ (98% inhibition at 1 mM; 98% inhibition at 1 mM) [Gelatoporia subvermispora]; NADH (66% inhibition at 0.12 mM; 73% inhibition at 0.12 mM) [Gelatoporia subvermispora]; NADPH (26% inhibition at 0.24 mM; 58% inhibition at 0.24 mM) [Gelatoporia subvermispora]; Sodium azide (94% inhibition at 1 mM; 99% inhibition at 1 mM) [Gelatoporia subvermispora]
KM: 3.6 mM for formate (isozyme FDH2) [Gelatoporia subvermispora]; 4.1 mM for formate (isozyme FDH1) [Gelatoporia subvermispora]; 74.6 mM for NAD+ (isozyme FDH1) [Gelatoporia subvermispora]; 140 mM for NAD+ (isozyme FDH2) [Gelatoporia subvermispora]
Molecular weight: 39300 Da (predicted from amino acid sequence) [Gelatoporia subvermispora]
pI: 6.29 (predicted from amino acid sequence) [Gelatoporia subvermispora]
Cloning: expressed in Escherichia coli BL21 (DE3) cells [Gelatoporia subvermispora]
Purification: Ni2+ column chromatography [Gelatoporia subvermispora]
Names used: FDB2 (isozyme) [Gelatoporia subvermispora]; FDH1 (isozyme) [Gelatoporia subvermispora]; NAD-dependent formate dehydrogenase [Gelatoporia subvermispora]

Bandaria, J.N.; Dutta, S.; Hill, S.E.; Kohen, A.; Cheatum, C.M. Fast enzyme dynamics at the active site of formate dehydrogenase (2008), J. Am. Chem. Soc., 130, 22-23.
Organisms: [Candida] boidinii
Substrates and products: formate + NAD+ -> CO2 + NADH + H+
Cofactors: NAD+
Inhibitors (-): azide (potent inhibitor)
Ki: 0.000007 mM for azide
Crystal structure: in complex with NAD+ and azide
Names used: FDH

Chistoserdova, L.; Crowther, G.J.; Vorholt, J.A.; Skovran, E.; Portais, J.C.; Lidstrom, M.E. Identification of a fourth formate dehydrogenase in Methylobacterium extorquens AM1 and confirmation of the essential role of formate oxidation in methylotrophy (2007), J. Bacteriol., 189, 9076-9081.
Organisms: Methylorubrum extorquens AM1
Substrates and products: formate + NAD+ -> CO2 + NADH + H+
Cofactors: NAD+
Names used: FDH4

Rivas, M.G.; Gonzalez, P.J.; Brondino, C.D.; Moura, J.J.; Moura, I. EPR characterization of the molybdenum(V) forms of formate dehydrogenase from Desulfovibrio desulfuricans ATCC 27774 upon formate reduction (2007), J. Inorg. Biochem., 101, 1617-1622.
Organisms: Desulfovibrio desulfuricans ATCC 27774
Substrates and products: formate + benzyl viologen -> CO2 + reduced benzyl viologen + H+
Inhibitors (-): azide
Purification: DEAE-cellulose column chromatography, Q-Sepharose column chromatography, hydroxyapatite column chromatography, and Superdex 200 gel filtration
Names used: FDH

Castillo, R.; Oliva, M.; Marti, S.; Moliner, V. A theoretical study of the catalytic mechanism of formate dehydrogenase (2008), J. Phys. Chem. B, 112, 10012-10022.
Organisms: Pseudomonas sp.
Protein: P33160
Substrates and products: formate + NAD+ => CO2 + NADH + H+
Cofactors: NAD+
Inhibitors (-): azide
Subunits: homodimer (2 * 42000, SDS-PAGE)
Molecular weight: 42000 Da (2 * 42000, SDS-PAGE); 84000 Da (SDS-PAGE)
Names used: FDH

Ordu, E.B.; Karagueler, N.G. Improving the purification of NAD+-dependent formate dehydrogenase from Candida methylica (2007), Prep. Biochem. Biotechnol., 37, 333-341.
Organisms: [Candida] methylica
Substrates and products: formate + NAD+ -> CO2 + NADH + H+
Cofactors: NAD+
Cloning: expressed in Escherichia coli JM105 cells
Purification: Ni-NTA resin column chromatography
Names used: FDH; NAD+-dependent formate dehydrogenase